CAMKK1 (Homo sapiens): relations recorded in PhosphoSitePlus

CAMKK1 controls phosphorylation of BRSK1 [PMID 14976552, 16630837, 19958286]; CAMK1 [PMID 7641687, 21712546, 22173970, 23186163, 24841198, 27014871]; CAMK1D [PMID 12935886, 18669648]; CAMK4 [PMID 8702940, 9822657, 15143065, 15262966, 15769749, 19506079 and 2 more]; PRKAA1 [PMID 12391032, 12944390, 14511394, 14532170, 14614828, 14985505 and 110 more].
CAMKK1 has its phosphorylation controlled by PRKACA [PMID 11574071, 18242179, 18691976, 20044836, 20097925, 20363803 and 16 more].